Regulon: FnrN regulon
Organism: Jannaschia sp. CCS1
Source: RegPrecise 3
Regulator type: Transcription factor
Regulation mode: activator (repressor)
Size: 11 genes in 5 operons
Method: comparative genomics reconstruction; positions are relative to the first gene's start codon
Biological process: Oxidative stress response; Nitrogen fixation
Effector: Oxygen
Regulator family: CRP
Regulator locus tag: Jann_3858
Regulog: FnrN - Rhodobacterales

Regulated operons:
- hemA. Site: CCTTTGATCCAGATCAAAGC at -67 (score 5.9). Genes: hemA (Jann_1933): 5-aminolevulinate synthase (EC 2.3.1.37).
- ccoG-ccoH-ccoI-ccoS. Site: AACTTGATCCACGTCAAAGC at -84 (score 5.4). Genes: ccoG (Jann_3853): Type cbb3 cytochrome oxidase biogenesis protein CcoG, involved in Cu oxidation; ccoH (Jann_3852): Type cbb3 cytochrome oxidase biogenesis protein CcoH; ccoI (Jann_3851): Type cbb3 cytochrome oxidase biogenesis protein CcoI; Copper-translocating P-type ATPase (EC 3.6.3.4); ccoS (Jann_3850): Type cbb3 cytochrome oxidase biogenesis protein CcoS, involved in heme b insertion.
- ccoN-ccoO-ccoQ-ccoP. Site: GGCTTGACCCAGATCAAGGT at -126 (score 5.6). Genes: ccoN (Jann_3857): Cytochrome c oxidase subunit CcoN (EC 1.9.3.1); ccoO (Jann_3856): Cytochrome c oxidase subunit CcoO (EC 1.9.3.1); ccoQ (Jann_3855): Cytochrome c oxidase subunit CcoQ (EC 1.9.3.1); ccoP (Jann_3854): Cytochrome c oxidase subunit CcoP (EC 1.9.3.1).
- hemN. Site: CGCTTGATCCAAATCAATGC at -51 (score 5.4). Genes: hemN (Jann_3859): Coproporphyrinogen III oxidase, oxygen-independent (EC 1.3.99.22).
- fnrN. Site: GCATTGATTTGGATCAAGCG at -56 (score 5.4). Genes: fnrN (Jann_3858): Nitrogen fixation and oxygen response transcriptional regulator FnrN, Crp family.
